EC 3.4.23.1: pepsin A (BRENDA) (part 2 of 5)
Reaction: Preferential cleavage: hydrophobic, preferably aromatic, residues in P1 and P1' positions. Cleaves Phe1-/-Val, Gln4-/-His, Glu13-/-Ala, Ala14-/-Leu, Leu15-/-Tyr, Tyr16-/-Leu, Gly23-/-Phe, Phe24-/-Phe and Phe25-/-Tyr bonds in the B chain of insulin
KM in Sus scrofa: 0.035 mM for KPIEF(NO2)RL (pH 3.5, 25°C, wild-type enzyme) [Galea 2000]; 0.036 mM for KPIQF(NO2)RL (pH 3.5, 25°C, mutant enzyme T222V/E287M) [Galea 2000]; 0.042 mM for KPPEF(NO2)RL (pH 3.5, 25°C, mutant enzyme T222V) [Galea 2000]; 0.046 mM for KPIKF(NO2)RL (pH 3.5, 25°C, mutant enzyme F111T/L112F) [Galea 2000]; 0.046 mM for KPIQF(NO2)RL (pH 3.5, 25°C, wild-type enzyme) [Galea 2000]; 0.05 mM for KPIQF(NO2)RL (pH 3.5, 25°C, mutant enzyme E287M) [Galea 2000]; 0.053 mM for KPPEF(NO2)RL (pH 3.5, 25°C, wild-type enzyme) [Galea 2000]; 0.074 mM for KPPEF(NO2)RL (pH 3.5, 25°C, mutant enzyme E287M) [Galea 2000]; 0.075 mM for KPIKF(NO2)RL (pH 3.5, 25°C, mutant enzyme F111T/L112F/E287M) [Galea 2000]; 0.079 mM for KPIKF(NO2)RL (pH 3.5, 25°C, wild-type enzyme) [Galea 2000]; 0.085 mM for KPIKF(NO2)RL (pH 3.5, 25°C, mutant enzyme T222V) [Galea 2000]; 0.134 mM for KPIKF(NO2)RL (pH 3.5, 25°C, mutant enzyme T222V/E287M) [Galea 2000]; 0.16 mM for KPIKF(NO2)RL (pH 3.5, 25°C, mutant enzyme E287M) [Galea 2000]; 0.048 mM for L-Lys-L-Pro-L-Ala-L-Glu-L-Phe-L-Phe(NO2)-L-Ala-L-Leu (unglycosylated mutant T77N, pH 2.0) [Yoshimasu 2004]; 0.049 mM for L-Lys-L-Pro-L-Ala-L-Glu-L-Phe-L-Phe(NO2)-L-Ala-L-Leu (unglycosylated mutant S281N, pH 2.0) [Yoshimasu 2004]; 0.052 mM for L-Lys-L-Pro-L-Ala-L-Glu-L-Phe-L-Phe(NO2)-L-Ala-L-Leu (glycosylated mutant T77N, pH 2.0) [Yoshimasu 2004]; 0.055 mM for L-Lys-L-Pro-L-Ala-L-Glu-L-Phe-L-Phe(NO2)-L-Ala-L-Leu (unglycosylated mutant E244N/V246T, pH 2.0) [Yoshimasu 2004]; 0.062 mM for L-Lys-L-Pro-L-Ala-L-Glu-L-Phe-L-Phe(NO2)-L-Ala-L-Leu (wild-type, pH 2.0) [Yoshimasu 2004]; 0.064 mM for L-Lys-L-Pro-L-Ala-L-Glu-L-Phe-L-Phe(NO2)-L-Ala-L-Leu (unglycosylated mutant S110N/L112T, pH 2.0) [Yoshimasu 2004]; 0.068 mM for L-Lys-L-Pro-L-Ala-L-Glu-L-Phe-L-Phe(NO2)-L-Ala-L-Leu (glycosylated mutant E244N/V246T, pH 2.0) [Yoshimasu 2004]; 0.069 mM for L-Lys-L-Pro-L-Ala-L-Glu-L-Phe-L-Phe(NO2)-L-Ala-L-Leu (glycosylated mutant S281N, pH 2.0) [Yoshimasu 2004]; 0.075 mM for L-Lys-L-Pro-L-Ala-L-Glu-L-Phe-L-Phe(NO2)-L-Ala-L-Leu (glycosylated mutant S110N/L112T, pH 2.0) [Yoshimasu 2004]; 0.036 mM for KPAEFF(NO2)AL (mutant enzyme D215E) [Sinkovits 2007]; 0.04 mM for KPAEFF(NO2)AL (mutant enzyme D32E) [Sinkovits 2007]; 0.051 mM for KPAEFF(NO2)AL (mutant enzyme D32E/D215E) [Sinkovits 2007]; 0.075 mM for KPAEFF(NO2)AL (wild-type enzyme) [Sinkovits 2007]; 0.022 mM for POMC (165-174) (in 0.2 M sodium formate buffer, pH 4.0, at 37°C) [Kageyama 2010]; 0.098 mM for AFPLEFIREL (in 0.2 M sodium formate buffer, pH 4.0, at 37°C) [Kageyama 2010]
KM in Sus scrofa: 0.17 mM for AFPLEFFREL (in 0.2 M sodium formate buffer, pH 4.0, at 37°C) [Kageyama 2010]; 0.4 mM for AFPLEFEREL (in 0.2 M sodium formate buffer, pH 4.0, at 37°C) [Kageyama 2010]; 0.0433 mM for Lys-Pro-Ala-Glu-Phe-Phe(NO2)-Ala-Leu (pH 5.3, 25°C) [Dee 2009]; 0.04 mM for KPAEFFRL (at pH 4.0 and 30°C) [Miura 2016]; 0.06 mM for KPAEFFRL (at pH 4.0 and 37°C) [Miura 2016]; 0.06 mM for KPAEFFRL (at pH 4.0 and 45°C) [Miura 2016]; 0.1 mM for KPAEFFRL (at pH 4.0 and 20°C) [Miura 2016]; 0.14 mM for KPAEFFRL (at pH 4.0 and 10°C) [Miura 2016]; 0.04 mM for benzyloxycarbonyl-Phe-Phe-OEt (at 43 mM ionic strength, at pH 5.5 and 37°C) [Luo 2018]; 0.2 mM for bovine serum albumin (at 43 mM ionic strength, at pH 2.0 and 37°C) [Luo 2018]; 0.2 mM for benzyloxycarbonyl-Phe-Phe 3-(4-pyridyl)propyl ester (at pH 3.0 and 37°C) [Luo 2018]; 0.26 mM for benzyloxycarbonyl-Phe-Phe-OEt (at pH 1.0 and 37°C) [Luo 2018]; 0.33 mM for benzyloxycarbonyl-Phe-Phe-OEt (at pH 2.0 and 37°C) [Luo 2018]; 0.37 mM for benzyloxycarbonyl-Phe-Phe-OEt (at pH 1.5 and 37°C) [Luo 2018]; 0.4 mM for benzyloxycarbonyl-Gly-Phe-Phe 3-(4-pyridyl)propyl ester (at pH 3.5 and 37°C) [Luo 2018]; 0.4 mM for benzyloxycarbonyl-Gly-Gly-Phe-Phe 3-(4-pyridyl)propyl ester (at pH 3.5 and 37°C) [Luo 2018]; 0.7 mM for benzyloxycarbonyl-Phe-Phe 3-(4-pyridyl)propyl ester (at pH 2.0 and 37°C) [Luo 2018]; 0.8 mM for benzyloxycarbonyl-Gly-Gly-Phe-Phe 3-(4-pyridyl)propyl ester (at pH 2.0 and 37°C) [Luo 2018]; 1.1 mM for benzyloxycarbonyl-Gly-Phe-Phe 3-(4-pyridyl)propyl ester (at pH 2.0 and 37°C) [Luo 2018]
kcat in Sus scrofa: 0.013 s-1 for benzyloxycarbonyl-His-Trp-Phe-O-methyl ester [Inouye 1967]; 0.013 s-1 for benzyloxycarbonyl-His-Tyr-Phe-O-methyl ester [Inouye 1967]; 0.15 s-1 for benzyloxycarbonyl-His-Phe-Phe-O-methyl ester [Inouye 1967]; 0.21 s-1 for benzyloxycarbonyl-His-Phe-Phe-NH2 [Inouye 1967]; 0.31 s-1 for benzyloxycarbonyl-His-Phe-Phe-O-ethyl ester [Inouye 1967]; pH-dependence of turnover number of N-trifluoroacetyl aromatic amino acids [Hunkapiller 1972]; 1.2 s-1 for Leu-Ser-Phe(p-NO2)-Nle-Ala-Leu (pH 3.95, 37°C, mutant enzyme G76V) [Okoniewska 2000]; 2.5 s-1 for Lys-Pro-Ala-Glu-Phe-Phe(p-NO2)-Ala-Leu (pH 2.1, 37°C, mutant enzyme G76S) [Okoniewska 2000]; 2.9 s-1 for Leu-Ser-Phe(p-NO2)-Nle-Ala-Leu (pH 3.95, 37°C, mutant enzyme G76S) [Okoniewska 2000]; 11.1 s-1 for Lys-Pro-Ala-Glu-Phe-Phe(p-NO2)-Ala-Leu (pH 2.1, 37°C, mutant enzyme G76V) [Okoniewska 2000]; 23.8 s-1 for Leu-Ser-Phe(p-NO2)-Nle-Ala-Leu (pH 3.95, 37°C, wild-type enzyme) [Okoniewska 2000]; 43.4 s-1 for Leu-Ser-Phe(p-NO2)-Nle-Ala-Leu (pH 3.95, 37°C, mutant enzyme G76A) [Okoniewska 2000]; 47 s-1 for Lys-Pro-Ala-Glu-Phe-Phe(p-NO2)-Ala-Leu (pH 2.1, 37°C, mutant enzyme G76A) [Okoniewska 2000]; 88.7 s-1 for Leu-Ser-Phe(p-NO2)-Nle-Ala-Leu (pH 3.95, 37°C, wild-type enzyme) [Okoniewska 2000]; 180.5 s-1 for Lys-Pro-Ala-Glu-Phe-Phe(p-NO2)-Ala-Leu (pH 2.1, 37°C, wild-type enzyme) [Okoniewska 2000]; 181 s-1 for Lys-Pro-Ala-Glu-Phe-Phe(p-NO2)-Ala-Leu (pH 2.1, 37°C, wild-type enzyme) [Okoniewska 2000]; turnover numbers for loop mutant enzyme S238-M234 and Y274-T283 [Galea 2000]; 0.1 s-1 for KPIQF(NO2)RL (pH 3.5, 25°C, wild-type enzyme) [Galea 2000]; 0.19 s-1 for KPIQF(NO2)RL (pH 3.5, 25°C, mutant enzyme T222V) [Galea 2000]; 0.21 s-1 for KPPEF(NO2)RL (pH 3.5, 25°C, mutant enzyme F111T/L112F/E287M) [Galea 2000]; 0.24 s-1 for KPIQF(NO2)RL (pH 3.5, 25°C, mutant enzyme F111T/L112F/E287M) [Galea 2000]; 0.24 s-1 for KPIEF(NO2)RL (pH 3.5, 25°C, mutant enzyme F111T/L112F/E287M) [Galea 2000]; 0.53 s-1 for KPIQF(NO2)RL (pH 3.5, 25°C, mutant enzyme F111T/L112F) [Galea 2000]; 0.63 s-1 for KPIKF(NO2)RL (pH 3.5, 25°C, mutant enzyme F111T/L112F/E287M) [Galea 2000]; 0.8 s-1 for KPILF(NO2)RL (pH 3.5, 25°C, mutant enzyme T222V/E287M) [Galea 2000]; 2-3.7 s-1 for KPIQF(NO2)RL (pH 3.5, 25°C, mutant enzyme E287M) [Galea 2000]; 2.8 s-1 for KPIQF(NO2)RL (pH 3.5, 25°C, mutant enzyme T222V/E287M) [Galea 2000]; 7 s-1 for KPPEF(NO2)RL (pH 3.5, 25°C, mutant enzyme F111T/L112F/T222V/E287M) [Galea 2000]; 8 s-1 for KPILF(NO2)RL (pH 3.5, 25°C, mutant enzyme F111T/L112F/E287M) [Galea 2000]
kcat in Sus scrofa: 14 s-1 for KPILF(NO2)RL (pH 3.5, 25°C, wild-type enzyme) [Galea 2000]; 22.1 s-1 for KPILF(NO2)RL (pH 3.5, 25°C, mutant enzyme T222V) [Galea 2000]; 32.3 s-1 for KPIKF(NO2)RL (pH 3.5, 25°C, mutant enzyme F111T/L112F/T222V/E287M) [Galea 2000]; 34.4 s-1 for KPILF(NO2)RL (pH 3.5, 25°C, mutant enzyme E287M) [Galea 2000]; 35.6 s-1 for KPILF(NO2)RL (pH 3.5, 25°C, mutant enzyme T222V/E287M) [Galea 2000]; 36.3 s-1 for KPILF(NO2)RL (pH 3.5, 25°C, mutant enzyme F111T/L112F/T222V/E287M) [Galea 2000]; 38.8 s-1 for KPIKF(NO2)RL (pH 3.5, 25°C, mutant enzyme F111T/L112F) [Galea 2000]; 38.9 s-1 for KPIKF(NO2)RL (pH 3.5, 25°C, wild-type enzyme) [Galea 2000]; 40.5 s-1 for KPIKF(NO2)RL (pH 3.5, 25°C, mutant enzyme T222V) [Galea 2000]; 41.4 s-1 for KPIKF(NO2)RL (pH 3.5, 25°C, mutant enzyme F111T/L112F/E287M) [Galea 2000]; 41.5 s-1 for KPIEF(NO2)RL (pH 3.5, 25°C, mutant enzyme T222V) [Galea 2000]; 44.2 s-1 for KPIKF(NO2)RL (pH 3.5, 25°C, mutant enzyme E287M) [Galea 2000]; 47.3 s-1 for KPPEF(NO2)RL (pH 3.5, 25°C, wild-type enzyme) [Galea 2000]; 47.9 s-1 for KPIQF(NO2)RL (pH 3.5, 25°C, wild-type enzyme) [Galea 2000]; 49.7 s-1 for KPIQF(NO2)RL (pH 3.5, 25°C, mutant enzyme T222V) [Galea 2000]; 52.3 s-1 for KPIEF(NO2)RL (pH 3.5, 25°C, mutant enzyme F111T/L112F/T222V/E287M) [Galea 2000]; 53.1 s-1 for KPILF(NO2)RL (pH 3.5, 25°C, mutant enzyme F111T/L112F) [Galea 2000]; 55.5 s-1 for KPIKF(NO2)RL (pH 3.5, 25°C, mutant enzyme T222V/E287M) [Galea 2000]; 56.8 s-1 for KPIEF(NO2)RL (pH 3.5, 25°C, mutant enzyme T222V/E287M) [Galea 2000]; 58.9 s-1 for KPPEF(NO2)RL (pH 3.5, 25°C, mutant enzyme F111T/L112F/T222V/E287M) [Galea 2000]; 60.4 s-1 for KPILF(NO2)RL (pH 3.5, 25°C, mutant enzyme F111T/L112F/E287M) [Galea 2000]; 60.7 s-1 for KPIEF(NO2)RL (pH 3.5, 25°C, mutant enzyme E287M) [Galea 2000]; 62.3 s-1 for KPPEF(NO2)RL (pH 3.5, 25°C, mutant enzyme E287M) [Galea 2000]; 62.3 s-1 for KPPEF(NO2)RL (pH 3.5, 25°C, mutant enzyme F111T/L112F) [Galea 2000]; 68.9 s-1 for KPIQF(NO2)RL (pH 3.5, 25°C, mutant enzyme F111T/L112F/T222V/E287M) [Galea 2000]; 68.9 s-1 for KPIEF(NO2)RL (pH 3.5, 25°C, wild-type enzyme) [Galea 2000]; 70 s-1 for KPPEF(NO2)RL (pH 3.5, 25°C, mutant enzyme T222V/E287M) [Galea 2000]; 71.4 s-1 for KPPEF(NO2)RL (pH 3.5, 25°C, mutant enzyme T222V) [Galea 2000]; 72.5 s-1 for KPIEF(NO2)RL (pH 3.5, 25°C, mutant enzyme F111T/L112F) [Galea 2000]; 77.4 s-1 for KPIQF(NO2)RL (pH 3.5, 25°C, mutant enzyme T222V/E287M) [Galea 2000]; 79.8 s-1 for KPPEF(NO2)RL (pH 3.5, 25°C, mutant enzyme F111T/L112F/E287M) [Galea 2000]
kcat in Sus scrofa: 82.2 s-1 for KPIQF(NO2)RL (pH 3.5, 25°C, mutant enzyme F111T/L112F) [Galea 2000]; 85.2 s-1 for KPIQF(NO2)RL (pH 3.5, 25°C, mutant enzyme E287M) [Galea 2000]; 97.7 s-1 for KPIQF(NO2)RL (pH 3.5, 25°C, mutant enzyme F111T/L112F/E287M) [Galea 2000]; 97.8 s-1 for KPIEF(NO2)RL (pH 3.5, 25°C, mutant enzyme F111T/L112F/E287M) [Galea 2000]; 16 s-1 for L-Lys-L-Pro-L-Ala-L-Glu-L-Phe-L-Phe(NO2)-L-Ala-L-Leu (unglycosylated mutant S110N/L112T, pH 2.0) [Yoshimasu 2004]; 53 s-1 for L-Lys-L-Pro-L-Ala-L-Glu-L-Phe-L-Phe(NO2)-L-Ala-L-Leu (glycosylated mutant T77N, pH 2.0) [Yoshimasu 2004]; 54 s-1 for L-Lys-L-Pro-L-Ala-L-Glu-L-Phe-L-Phe(NO2)-L-Ala-L-Leu (glycosylated mutant S110N/L112T, pH 2.0) [Yoshimasu 2004]; 68.7 s-1 for L-Lys-L-Pro-L-Ala-L-Glu-L-Phe-L-Phe(NO2)-L-Ala-L-Leu (glycosylated mutant S281N, pH 2.0) [Yoshimasu 2004]; 70.6 s-1 for L-Lys-L-Pro-L-Ala-L-Glu-L-Phe-L-Phe(NO2)-L-Ala-L-Leu (glycosylated mutant E244N/V246T, pH 2.0) [Yoshimasu 2004]; 121 s-1 for L-Lys-L-Pro-L-Ala-L-Glu-L-Phe-L-Phe(NO2)-L-Ala-L-Leu (unglycosylated mutant E244N/V246T, pH 2.0) [Yoshimasu 2004]; 127 s-1 for L-Lys-L-Pro-L-Ala-L-Glu-L-Phe-L-Phe(NO2)-L-Ala-L-Leu (unglycosylated mutant S281N, pH 2.0) [Yoshimasu 2004]; 150.3 s-1 for L-Lys-L-Pro-L-Ala-L-Glu-L-Phe-L-Phe(NO2)-L-Ala-L-Leu (unglycosylated mutant S110N/L112T, pH 2.0) [Yoshimasu 2004]; 154 s-1 for L-Lys-L-Pro-L-Ala-L-Glu-L-Phe-L-Phe(NO2)-L-Ala-L-Leu (unglycosylated mutant T77N, pH 2.0) [Yoshimasu 2004]; 162 s-1 for L-Lys-L-Pro-L-Ala-L-Glu-L-Phe-L-Phe(NO2)-L-Ala-L-Leu (wild-type, pH 2.0) [Yoshimasu 2004]; 5 s-1 for KPAEFF(NO2)AL (mutant enzyme D32E/D215E) [Sinkovits 2007]; 6 s-1 for KPAEFF(NO2)AL (mutant enzyme D32E) [Sinkovits 2007]; 25 s-1 for KPAEFF(NO2)AL (mutant enzyme D215E) [Sinkovits 2007]; 96 s-1 for KPAEFF(NO2)AL (wild-type enzyme) [Sinkovits 2007]; 3.7 s-1 for POMC (165-174) (in 0.2 M sodium formate buffer, pH 4.0, at 37°C) [Kageyama 2010]; 45 s-1 for AFPLEFEREL (in 0.2 M sodium formate buffer, pH 4.0, at 37°C) [Kageyama 2010]; 203 s-1 for AFPLEFIREL (in 0.2 M sodium formate buffer, pH 4.0, at 37°C) [Kageyama 2010]; 472 s-1 for AFPLEFFREL (in 0.2 M sodium formate buffer, pH 4.0, at 37°C) [Kageyama 2010]; 56 s-1 for Lys-Pro-Ala-Glu-Phe-Phe(NO2)-Ala-Leu (pH 5.3, 25°C) [Dee 2009]; 9.73 s-1 for KPAEFFRL (at pH 4.0 and 10°C) [Miura 2016]; 12.4 s-1 for KPAEFFRL (at pH 4.0 and 20°C) [Miura 2016]; 21.9 s-1 for KPAEFFRL (at pH 4.0 and 30°C) [Miura 2016]; 33.3 s-1 for KPAEFFRL (at pH 4.0 and 37°C) [Miura 2016]; 75.9 s-1 for KPAEFFRL (at pH 4.0 and 45°C) [Miura 2016]
kcat in Sus scrofa: 0.08 s-1 for benzyloxycarbonyl-Phe-Phe-OEt (at 43 mM ionic strength, at pH 5.5 and 37°C) [Luo 2018]; 0.1 s-1 for benzyloxycarbonyl-Phe-Phe-OEt (at pH 1.0 and 37°C) [Luo 2018]; 0.11 s-1 for benzyloxycarbonyl-Phe-Phe-OEt (at pH 2.0 and 37°C) [Luo 2018]; 0.13 s-1 for benzyloxycarbonyl-Phe-Phe-OEt (at pH 1.5 and 37°C) [Luo 2018]; 0.49 s-1 for benzyloxycarbonyl-Phe-Phe 3-(4-pyridyl)propyl ester (at pH 2.0 and 37°C) [Luo 2018]; 0.74 s-1 for benzyloxycarbonyl-Phe-Phe 3-(4-pyridyl)propyl ester (at pH 3.0 and 37°C) [Luo 2018]; 2.2 s-1 for benzyloxycarbonyl-Gly-Phe-Phe 3-(4-pyridyl)propyl ester (at pH 2.0 and 37°C) [Luo 2018]; 3.1 s-1 for benzyloxycarbonyl-Gly-Phe-Phe 3-(4-pyridyl)propyl ester (at pH 3.5 and 37°C) [Luo 2018]; 4.44 s-1 for bovine serum albumin (at 43 mM ionic strength, at pH 2.0 and 37°C) [Luo 2018]; 56.5 s-1 for benzyloxycarbonyl-Gly-Gly-Phe-Phe 3-(4-pyridyl)propyl ester (at pH 2.0 and 37°C) [Luo 2018]; 71.8 s-1 for benzyloxycarbonyl-Gly-Gly-Phe-Phe 3-(4-pyridyl)propyl ester (at pH 3.5 and 37°C) [Luo 2018]
kcat/KM in Sus scrofa: 110 mM-1 s-1 for AFPLEFEREL (in 0.2 M sodium formate buffer, pH 4.0, at 37°C) [Kageyama 2010]; 170 mM-1 s-1 for POMC (165-174) (in 0.2 M sodium formate buffer, pH 4.0, at 37°C) [Kageyama 2010]; 2100 mM-1 s-1 for AFPLEFIREL (in 0.2 M sodium formate buffer, pH 4.0, at 37°C) [Kageyama 2010]; 2800 mM-1 s-1 for AFPLEFFREL (in 0.2 M sodium formate buffer, pH 4.0, at 37°C) [Kageyama 2010]; 2000 mM-1 s-1 for Lys-Pro-Ala-Glu-Phe-Phe(NO2)-Ala-Leu (pH not specified in the publication, temperature not specified in the publication) [Dee 2010]; 70.2 mM-1 s-1 for KPAEFFRL (at pH 4.0 and 10°C) [Miura 2016]; 186.2 mM-1 s-1 for KPAEFFRL (at pH 4.0 and 20°C) [Miura 2016]; 475.4 mM-1 s-1 for KPAEFFRL (at pH 4.0 and 30°C) [Miura 2016]; 598.9 mM-1 s-1 for KPAEFFRL (at pH 4.0 and 37°C) [Miura 2016]; 1306.2 mM-1 s-1 for KPAEFFRL (at pH 4.0 and 45°C) [Miura 2016]; 0.31 mM-1 s-1 for benzyloxycarbonyl-Phe-Phe-OEt (at pH 2.0 and 37°C) [Luo 2018]; 0.35 mM-1 s-1 for benzyloxycarbonyl-Phe-Phe-OEt (at pH 1.5 and 37°C) [Luo 2018]; 0.39 mM-1 s-1 for benzyloxycarbonyl-Phe-Phe-OEt (at pH 1.0 and 37°C) [Luo 2018]; 0.7 mM-1 s-1 for benzyloxycarbonyl-Phe-Phe 3-(4-pyridyl)propyl ester (at pH 2.0 and 37°C) [Luo 2018]; 2 mM-1 s-1 for benzyloxycarbonyl-Gly-Phe-Phe 3-(4-pyridyl)propyl ester (at pH 2.0 and 37°C) [Luo 2018]; 2.65 mM-1 s-1 for benzyloxycarbonyl-Phe-Phe-OEt (at 43 mM ionic strength, at pH 5.5 and 37°C) [Luo 2018]; 3.7 mM-1 s-1 for benzyloxycarbonyl-Phe-Phe 3-(4-pyridyl)propyl ester (at pH 3.0 and 37°C) [Luo 2018]; 7.8 mM-1 s-1 for benzyloxycarbonyl-Gly-Phe-Phe 3-(4-pyridyl)propyl ester (at pH 3.5 and 37°C) [Luo 2018]; 22.1 mM-1 s-1 for bovine serum albumin (at 43 mM ionic strength, at pH 2.0 and 37°C) [Luo 2018]; 70.6 mM-1 s-1 for benzyloxycarbonyl-Gly-Gly-Phe-Phe 3-(4-pyridyl)propyl ester (at pH 2.0 and 37°C) [Luo 2018]; 180 mM-1 s-1 for benzyloxycarbonyl-Gly-Gly-Phe-Phe 3-(4-pyridyl)propyl ester (at pH 3.5 and 37°C) [Luo 2018]
Source tissue in Sus scrofa: gastric mucosa [Fruton 1971, Cooper 1990, Luo 2018, Ying 2015, Xiang 2016, Li 2015]; commercial preparation [Rajagopalan 1966]; stomach [Carlsen 2004, Benjakul 2010, Li 2016, Zeng 2015]; pancreas [Simon 2007]
Post-translational modification in Sus scrofa: side-chain modification (glycoprotein) [Bohak 1969]; proteolytic modification (zymogen: pepsinogen) [Frydlova 2004]; proteolytic modification (activation of pepsinogen to pepsin occurs between pH 1.0 and pH 4.0 for wild-type, between pH 1.0 and pH 6.0 for N-glycosylated mutants) [Yoshimasu 2004]
Variants in Sus scrofa: two chain mutant [Lin 1995]; G78(S)S79 (differences in substrate specificity and catalytic activity) [Shintani 1997]; T77D (differences in substrate specificity and catalytic activity) [Shintani 1997]; T77D/G78(S)S79 (double mutant, differences in substrate specificity and catalytic activity) [Shintani 1997]; G76A (mutant enzyme with lower catalytic efficiency and is activated more slowly than the wild-type enzyme. The slower activation process is associated directly with altered proteolytic activity) [Okoniewska 2000]; G76S (mutant enzyme with lower catalytic efficiency and is activated more slowly than the wild-type enzyme. The slower activation process is associated directly with altered proteolytic activity) [Okoniewska 2000]; G76V (mutant enzyme with lower catalytic efficiency and is activated more slowly than the wild-type enzyme. The slower activation process is associated directly with altered proteolytic activity) [Okoniewska 2000]; DELTA240-246/+GD (inactivation rate at pH 7.0 is 86% of that of the wild-type value. The Km-value for KPAEFF(NO2)AL is 2fold higher than that of the wild-type enzyme. The KM-value for LSF(NO2)-Nle-AL as substrate is 79% of the wild-type value) [Tanaka 2001]; G2C/L167C (the mutation reduces the inactivation rate at pH 7.0 by 1.8times compared to wild-type value. The Km-value for KPAEFF(NO2)AL is 2.35fold higher than that of the wild-type enzyme. The KM-value for LSF(NO2)-Nle-AL as substrate is 95% of the wild-type value) [Tanaka 2001]; G2S/D3Y (the mutation reduces the inactivation rate at pH 7.0 by 1.4times compared to wild-type value. The Km-value for KPAEFF(NO2)AL is 2.2fold higher than that of the wild-type enzyme. The KM-value for LSF(NO2)-Nle-AL as substrate is 1.5fold higher than that of the wild-type enzyme) [Tanaka 2001]; G2S/D3Y/L10M/T12A/E13S (the mutation reduces the inactivation rate at pH 7.0 by 5.8times. In presence of glycerol and sucrose, this mutant shows a very low rate of inactivation, the residual activity after 240 min is 50% of the initial activity compared to the wild-type which loses most of its activity in 60 min. The Km-value for KPAEFF(NO2)AL is 2.4fold higher than that of the wild-type enzyme. The KM-value for LSF(NO2)-Nle-AL as substrate is 1.5fold higher than that of the wild-type enzyme) [Tanaka 2001]; L10M/T12A/E13S (the mutation reduces the inactivation rate at pH 7.0 by 1.5times compared to wild-type value. The Km-value for KPAEFF(NO2)AL is 1.9fold higher than that of the wild-type enzyme. The KM-value for LSF(NO2)-Nle-AL as substrate is 2.2fold higher than that of the wild-type enzyme) [Tanaka 2001]
Variants in Sus scrofa: S196R/D200G/E202K (inactivation rate at pH 7.0 is 86% of that of the wild-type value) [Tanaka 2001]; S46K/D52N/N54K/Q55R/D60K (inactivation rate at pH 7.0 is 91% of that of the wild-type value) [Tanaka 2001]; S46K/D52N/N54K/Q55R/D60K/S196R/D200G/E202K (the mutation reduces the inactivation rate at pH 7.0 by 2.3times compared to wild-type value. Km-value for KPAEFF(NO2)AL is 1.7fold higher than that of the wild-type enzyme. The KM-value for LSF(NO2)-Nle-AL as substrate is 1.6fold higher than that of the wild-type enzyme) [Tanaka 2001]; E287M (the ratio of turnover number to KM-value for KPILF(NO2)RL is 2.2fold higher than that of the wild-type enzyme, the ratio of turnover number to KM-value for KPIEF(NO2)RL is 1.3fold higher than that of the wild-type enzyme,the ratio of turnover number to KM-value for KPIQF(NO2)RL is 1.6fold higher than that of the wild-type enzyme, the ratio of turnover number to KM-value for KPIKF(NO2)RL is 60% of that of the wild-type enzyme, the ratio of turnover number to KM-value for KPPEF(NO2)RL is 90% of that of the wild-type enzyme) [Galea 2000]; F111T/L112F (the ratio of turnover number to KM-value for KPILF(NO2)RL is 3.8fold higher than that of the wild-type enzyme, the ratio of turnover number to KM-value for KPIEF(NO2)RL is 1.9fold higher than that of the wild-type enzyme,the ratio of turnover number to KM-value for KPIQF(NO2)RL is 2.3fold higher than that of the wild-type enzyme, the ratio of turnover number to KM-value for KPIKF(NO2)RL is 1.7fold higher than that of the wild-type enzyme, the ratio of turnover number to KM-value for KPPEF(NO2)RL is 2.9fold higher than that of the wild-type enzyme. Mutant enzyme cleaves SGGYDLSFLPQPPQE at one site Leu-Ser, compared to three sites cleaved by the wild-type enzyme, and at a rate 23fold higher than that of the wild-type enzyme) [Galea 2000]; F111T/L112F/E287M (the ratio of turnover number to KM-value for KPILF(NO2)RL is 5.8fold higher than that of the wild-type enzyme, the ratio of turnover number to KM-value for KPIEF(NO2)RL is 2.8fold higher than that of the wild-type enzyme,the ratio of turnover number to KM-value for KPIQF(NO2)RL is 2.8fold higher than that of the wild-type enzyme, the ratio of turnover number to KM-value for KPIKF(NO2)RL is 1.1fold higher than that of the wild-type enzyme, the ratio of turnover number to KM-value for KPPEF(NO2)RL is 3.7fold higher than that of the wild-type enzyme) [Galea 2000]; F111T/L112F/T222V/E287M (the ratio of turnover number to KM-value for KPILF(NO2)RL is 3.5fold higher than that of the wild-type enzyme, the ratio of turnover number to KM-value for KPIEF(NO2)RL is 2.4fold higher than that of the wild-type enzyme,the ratio of turnover number to KM-value for KPIQF(NO2)RL is 4.4fold higher than that of the wild-type enzyme, the ratio of turnover number to KM-value for KPIKF(NO2)RL is 2.2fold higher than that of the wild-type enzyme, the ratio of turnover number to KM-value for KPPEF(NO2)RL is 5.1fold higher than that of the wild-type enzyme) [Galea 2000]
Variants in Sus scrofa: T222V (the ratio of turnover number to KM-value for KPILF(NO2)RL is 2.5fold higher than that of the wild-type enzyme, the ratio of turnover number to KM-value for KPIEF(NO2)RL is 1.1fold higher than that of the wild-type enzyme,the ratio of turnover number to KM-value for KPIQF(NO2)RL is 1.4fold higher than that of the wild-type enzyme, the ratio of turnover number to KM-value for KPIKF(NO2)RL is equal to that of the wild-type enzyme, the ratio of turnover number to KM-value for KPPEF(NO2)RL is 1.9fold higher than that of the wild-type enzyme) [Galea 2000]; T222V/E287M (the ratio of turnover number to KM-value for KPILF(NO2)RL is 4.1fold higher than that of the wild-type enzyme, the ratio of turnover number to KM-value for KPIEF(NO2)RL is 2.6fold higher than that of the wild-type enzyme,the ratio of turnover number to KM-value for KPIQF(NO2)RL is 2.1fold higher than that of the wild-type enzyme, the ratio of turnover number to KM-value for KPIKF(NO2)RL is 80% of that of the wild-type enzyme, the ratio of turnover number to KM-value for KPPEF(NO2)RL is 2.9fold higher than that of the wild-type enzyme. Mutant enzyme cleaves site Ser-Phe in SGGYDLSFLPQPPQE at a rate 20fold higher than the wild-type enzyme) [Galea 2000]; E244N/V246T (introduction of N-glycosylation site. Glycosylated mutant shows similar KM-value and substrate specificity as wild-type, but reduced catalytic efficiency) [Yoshimasu 2004]; S110N/L112T (introduction of N-glycosylation site. Glycosylated mutant shows similar KM-value and substrate specificity as wild-type, but reduced catalytic efficiency) [Yoshimasu 2004]; S281N (introduction of N-glycosylation site. Glycosylated mutant shows similar KM-value and substrate specificity as wild-type, but reduced catalytic efficiency) [Yoshimasu 2004]; T77N (introduction of N-glycosylation site. Glycosylated mutant shows similar KM-value and substrate specificity as wild-type, but reduced catalytic efficiency) [Yoshimasu 2004]; D215E (unlike wild-type, the mutant fusion protein is incapable of autocatalytic activation upon acidification of the medium, as determined by Western blot analysis. Mature mutant pepsin is obtained by processing fusion protein samples through an immobilized pepsin column. Tm-value of mutant enzyme is 65°C compared to 71°C for wild-type enzyme. The pH activity profiles of wild-type and mutant pepsin is similar. Mutant enzyme has a stronger affinity for the synthetic substrate KPAEFF(NO2)AL. Turnover number for mutant enzyme is significantly lower than that of the wild-type. kcat/Km is 1.9fold lower than wild-type value) [Sinkovits 2007]
Variants in Sus scrofa: D32E (unlike wild-type, the mutant fusion protein is incapable of autocatalytic activation upon acidification of the medium, as determined by Western blot analysis. Mature mutant pepsin is obtained by processing fusion protein samples through an immobilized pepsin column. Tm-value of mutant enzyme is 63°C compared to 71°C for wild-type enzyme. Pronounced decrease in activity below pH 2.5. Mutant enzyme has a stronger affinity for the synthetic substrate KPAEFF(NO2)AL. Turnover number for mutant enzyme is significantly lower than that of the wild-type. kcat/Km is 8.7fold lower than wild-type value) [Sinkovits 2007]; D32E/D215E (unlike wild-type, the mutant fusion protein is incapable of autocatalytic activation upon acidification of the medium, as determined by Western blot analysis. Mature mutant pepsin is obtained by processing fusion protein samples through an immobilized pepsin column. Tm-value of mutant enzyme is 63°C compared to 71°C for wild-type enzyme. The pH activity profiles of wild-type and mutant pepsin is similar. KM-value for KPAEFF(NO2)AL is not significantly different relative to wild-type. Turnover number for mutant enzyme is significantly lower than that of the wild-type. kcat/Km is fold lower than wild-type value. kcat/Km is 13.3fold lower than wild-type value) [Sinkovits 2007]
Subunits in Sus scrofa: x * 34600, calculated from amino acid sequence [Luo 2018]; monomer (1 * 38680, calculated from amino acid sequence) [Li 2018]; x * 48000, SDS-PAGE [Xiang 2016]; x * 34500, calculated from amino acid sequence [Gtari 2017]; x * 37000 + x * 21000 + x * 15000, SDS-PAGE [Wang 2017]
Molecular weight in Sus scrofa: 35000 Da (pepsin D, gel filtration) [Lee 1967]; 35000 Da [Bohak 1969]; primary structure [Chen 1975, Marciniszyn 1975]
pH optimum in Sus scrofa: 2.2 [Bohak 1969]; 2.1 [Tanaka 2001]; 1.5-2 [Li 2018]; 2 [Li 2016, Gtari 2017]; 2-3 [Jones 2016]; 2.5 [Elbarbary 2019]
pH range in Sus scrofa: 1.5-4.5 (pH 1.5: about 90% of maximum activity, pH 4.5: about 35% of maximum activity) [Bohak 1969]; 2.1-4.5 (pH optimum for selective digestion of collagen telopeptides) [Qian 2016]
Temperature optimum in Sus scrofa: 37 °C (assay at) [Fruton 1971, Ryle 1984]; 42 °C (assay at) [Ryle 1984]; 57 °C [Li 2018]
Temperature range in Sus scrofa: 30-40 °C (temperature optimum for selective digestion of collagen telopeptides) [Qian 2016]
pH stability in Sus scrofa: autolytic degradation in acid solution [Fruton 1971]; 8 (below) [Bohak 1969]; 3-10 (pepsin A is completely inactivated at pH 3.0-10.0 at 37°C after 30 days, the enzyme is unstable at pH 7.0 and above (irreversible inhibition)) [Kubota 2010]; 2.1-4.5 (the enzyme activity is stable at pH 2.1-4.5) [Qian 2016]
Thermal stability in Sus scrofa: 38.8 °C (melting point of wild-type. For glycosylated mutants, melting point increases by 5-17 degrees) [Yoshimasu 2004]; 50 °C (pepsin A is completely inactivated at pH 3.0 and 50°C after 7 days) [Kubota 2010]; 60 °C (after being incubated at 60°C and 65°C for 1 h, the residual activities of the enzyme are 26.6% and 14.74%, respectively) [Li 2018]; 30-65 °C (the enzyme activity is stable at 30-65°C) [Qian 2016]
Stability in Sus scrofa: the pH and temperature stabilities of the enzyme are increased when chitooligosaccharides are linked to the polypeptide chains of the enzyme [Li 2018]; the concentration of Ficoll 400 plays a significant role in the folding up process of pepsin [Gtari 2017]; high-pressure (more than 100 MPa) treatment of the enzyme can lead to conformational change and an improvement to its enzymatic activity and hydrolysis efficiency [Wang 2017]
Storage in Sus scrofa: -20°C, pH 4.4, 2-3 months [Rajagopalan 1966]; 25°C, purified enzyme in 0.05 M NaAc-HAc buffer (pH 3.6), 4 days, complete loss of activity [Li 2018]; 4°C, purified enzyme in 0.05 M NaAc-HAc buffer (pH 3.6), 4 days, complete loss of activity [Li 2018]
Organic solvents in Sus scrofa: 1,4-dioxane (incubation for 20 min at pH 2 and 25°C, the enzyme retains its activity in aqueous 1,4-dioxane with increasing organic solvent concentration up to 30%) [Simon 2007]; acetonitrile (incubation for 20 min at pH 2 and 25°C, the enzyme retains its activity in aqueous acetonitrile with increasing organic solvent concentration up to 60%) [Simon 2007]; Ethanol (incubation for 20 min at pH 2 and 25°C, the enzyme retains its activity in aqueous ethanol with increasing organic solvent concentration up to 60%) [Simon 2007]; guanidine-HCl (pepsin A is stable up to 3.6 M and inactivated at 5 M guanidine-HCl) [Kubota 2010]; urea (pepsin A is stable up to at least 5.6 M urea) [Kubota 2010]
Crystal structure in Sus scrofa: hanging-drop vapour diffusion method, crystal structure of the complex between pepsin inhibitor-3 and the enzyme at 1.75 A and at 2.45 A resolution. In the enzyme-inhibitor complex, the N-terminal beta-strand of pepsin inhibitor-3 pairs with one strand of the active site flap (residues 70-82) of pepsin, thus forming an eight-stranded beta-sheet that spans the two proteins [Ng 2000]; crystallization in presence of dimethyl sulfoxide. One dimethyl sulfoxide molecule occupies a site on the surface of enzyme interacting with two of its residues. In crystal structure, conformation of enzyme remains unchanged. In solution, dimethyl sulfoxide causes a slight change in secondary structure and complete loss of activity [Kesavulu 2005]
Cloning in Sus scrofa: expression in Escherichia coli [Lin 1995, Shintani 1997, Tanaka 1998]; expression in Escherichia coli CJ236 [Okoniewska 2000]; wild-type, D32E, D215E, and D32E/D215E thioredoxin-pepsinogen fusion proteins are expressed in Escherichia coli GI724 [Sinkovits 2007]; expressed in Escherichia coli BL21(DE3) cells [Xiang 2016]

References:
[Lin 1995] Lin, X.; Tang, J. Rearranging pepsinogen and pepsin by protein engineering (1995), Adv. Exp. Med. Biol., 362, 33-40.
[Fruton 1971] Fruton, J.S. Pepsin (1971), The Enzymes, 3rd Ed. (Boyer, P. D. , ed. ), 3, 119-164.
[Ryle 1984] Ryle, A.P. Pepsins, gastricsins and their zymogens (1984), Methods Enzym. Anal. , 3rd Ed. (Bergmeyer, H. U. , ed. ), 5, 228-238.
[Cooper 1990] Cooper, J.B.; Khan, G.; Taylor, G.; Tickle, I.J.; Blundell, T.L. X-ray analyses of aspartic proteinases. II. Three-dimensional structure of the hexagonal crystal form of porcine pepsin at 2.3 A resolution (1990), J. Mol. Biol., 214, 199-222.
[Rajagopalan 1966] Rajagopalan, T.G.; Moore, S.; Stein, W.H. Pepsin from pepsinogen. Preparation and properties (1966), J. Biol. Chem., 241, 4940-4950.
[Lee 1967] Lee, D.; Ryle, A.P. Pepsin D. A minor component of commercial pepsin preparations (1967), Biochem. J., 104, 742-748.
[Inouye 1967] Inouye, K.; Fruton, J.S. Studies on the specificity of pepsin (1967), Biochemistry, 6, 1765-1777.
[Bohak 1969] Bohak, Z. Purification and characterization of chicken pepsinogen and chicken pepsin (1969), J. Biol. Chem., 244, 4638-4648.
[Hunkapiller 1972] Hunkapiller, M.W.; Richards, J.H. Studies on the catalytic mechanism of pepsin using a new synthetic substrate (1972), Biochemistry, 11, 2829-2839.
[Shintani 1997] Shintani, T.; NOmura, K.; Ichishima, E. Engineering of porcine pepsin. Alteration of S1 substrate specificity of pepsin to those of fungal aspartic proteinases by site-directed mutagenesis (1997), J. Biol. Chem., 272, 18855-18861.
[Chen 1975] Chen, K.C.S.; Tao, N.; Tang, J. Primary structure of porcine pepsin. I. Purification and placement of cyanogen bromide fragments and the amino acid sequence of fragment CB5 (1975), J. Biol. Chem., 250, 5068-5075.
[Marciniszyn 1975] Marciniszyn, J.; Sepulveda, P.; Huang, W.Y.; Lanier, J.P. Primary structure of porcine pepsin. II. Amino acid sequence of two cyanogen bromide fragments, CB3 and CB4 (1975), J. Biol. Chem., 250, 5076-5081.
[Tanaka 1998] Tanaka, T.; Teo, K.S.L.; Lamb, K.M.; Harris, L.J.; Yada, R.Y. Effect of replacement of the conserved Tyr75 on the catalytic properties of porcine pepsin A (1998), Protein Pept. Lett., 5, 19-26.
[Okoniewska 2000] Okoniewska, M.; Tanaka, T.; Yada, R.Y. The pepsin residue glycine-76 contributes to active-site loop flexibility and participates in catalysis (2000), Biochem. J., 349, 169-177.
[Frydlova 2004] Frydlova, J.; Kucerova, Z.; Ticha, M. Affinity chromatography of porcine pepsin and pepsinogen using immobilized ligands derived from the specific substrate for this enzyme (2004), J. Chromatogr. B, 800, 109-114.
[Ng 2000] Ng, K.K.S.; Petersen, J.F.W.; Cherney, M.M.; Garen, C.; Zalatoris, J.J.; Rao-Naik, C.; Dunn, B.M.; Martzen, M.R.; Peanasky, R.J.; James, M.N.G. Structural basis for the inhibition of porcine pepsin by Ascaris pepsin inhibitor-3 (2000), Nat. Struct. Biol., 7, 653-657.
[Tanaka 2001] Tanaka, T.; Yada, R.Y. N-terminal portion acts as an initiator of the inactivation of pepsin at neutral pH (2001), Protein Eng., 14, 669-674.
[Galea 2000] Galea, C.A.; Dalrymple, B.P.; Kuypers, R.; Blakeley, R. Modification of the substrate specificity of porcine pepsin for the enzymatic production of bovine hide gelatin (2000), Protein Sci., 9, 1947-1959.
[Kesavulu 2005] Kesavulu, M.M.; Ramasubramanian, S.; Suguna, K. Effect of dimethyl sulphoxide on the crystal structure of porcine pepsin (2005), Biochem. Biophys. Res. Commun., 331, 1510-1514.
[Yoshimasu 2004] Yoshimasu, M.A.; Tanaka, T.; Ahn, J.; Yada, R.Y. Effect of N-linked glycosylation on the aspartic proteinase porcine pepsin expressed from Pichia pastoris (2004), Glycobiology, 14, 417-429.
[Carlsen 2004] Carlsen, C.U.; Skibsted, L.H. Myoglobin species with enhanced prooxidative activity is formed during mild proteolysis by pepsin (2004), J. Agric. Food Chem., 52, 1675-1681.
[Sinkovits 2007] Sinkovits, A.F.; Bryksa, B.C.; Tanaka, T.; Yada, R.Y. Understanding the structure-function role of specific catalytic residues in a model food related enzyme: Pepsin (2007), Enzyme Microb. Technol., 40, 1175-1180.
[Simon 2007] Simon, L.M.; Kotorman, M.; Szabo, A.; Nemcsok, J.; Laczko, I. The effects of organic solvent/water mixtures on the structure and catalytic activity of porcine pepsin (2007), Proc. Biochem., 42, 909-912.
[Kageyama 2010] Kageyama, H.; Ueda, H.; Tezuka, T.; Ogasawara, A.; Narita, Y.; Kageyama, T.; Ichinose, M. Differences in the P1' substrate specificities of pepsin A and chymosin (2010), J. Biochem., 147, 167-174.
[Dee 2010] Dee, D.R.; Yada, R.Y. The prosegment catalyzes pepsin folding to a kinetically trapped native state (2010), Biochemistry, 49, 365-371.
[Dee 2009] Dee, D.R.; Filonowicz, S.; Horimoto, Y.; Yada, R.Y. Recombinant prosegment peptide acts as a folding catalyst and inhibitor of native pepsin (2009), Biochim. Biophys. Acta, 1794, 1795-1801.
[Benjakul 2010] Benjakul, S.; Thiansilakul, Y.; Visessanguan, W.; Roytrakul, S.; Kishimura, H.; Prodpran, T.; Meesane, J. Extraction and characterisation of pepsin-solubilised collagens from the skin of bigeye snapper (Priacanthus tayenus and Priacanthus macracanthus) (2010), J. Sci. Food Agric., 90, 132-138.
[Kubota 2010] Kubota, K.; Metoki, Y.; Athauda, S.B.; Shibata, C.; Takahashi, K. Stability profiles of nepenthesin in urea and guanidine hydrochloride: comparison with porcine pepsin A (2010), Biosci. Biotechnol. Biochem., 74, 2323-2326.
[Miura 2016] Miura, Y.; Suzuki-Matsubara, M.; Kageyama, T.; Moriyama, A. Structure, molecular evolution, and hydrolytic specificities of largemouth bass pepsins (2016), Comp. Biochem. Physiol. B, 192, 49-59 .
[Luo 2018] Luo, Q.; Chen, D.; Boom, R.M.; Janssen, A.E.M. Revisiting the enzymatic kinetics of pepsin using isothermal titration calorimetry (2018), Food Chem., 268, 94-100 .
[Li 2018] Li, C.; Huang, Z.; Dong, L.; Liu, X. Improvement of enzymological properties of pepsin by chemical modification with chitooligosaccharides (2018), Int. J. Biol. Macromol., 118, 216-227 .
[Ying 2015] Ying, M.; Huang, F.; Ye, H.; Xu, H.; Shen, L.; Huan, T.; Huang, S.; Xie, J.; Tian, S.; Hu, Z.; He, Z.; Lu, J.; Zhou, K. Study on interaction between curcumin and pepsin by spectroscopic and docking methods (2015), Int. J. Biol. Macromol., 79, 201-208 .
[Li 2016] Li, X.; Geng, M. Probing the binding of procyanidin B3 to trypsin and pepsin A multi-technique approach (2016), Int. J. Biol. Macromol., 85, 168-178 .
[Qian 2016] Qian, J.; Okada, Y.; Ogura, T.; Tanaka, K.; Hattori, S.; Ito, S.; Satoh, J.; Takita, T.; Yasukawa, K. Kinetic analysis of the digestion of bovine type I collagen telopeptides with porcine pepsin (2016), J. Food Sci., 81, C27-C34 .
[Xiang 2016] Xiang, Y.; Song, J.; Zhang, Y.; Yang, D.C.; Guan, Z.; He, Y.H. Enzyme-catalyzed asymmetric domino thia-Michael/aldol condensation using pepsin (2016), J. Org. Chem., 81, 6042-6048 .
[Jones 2016] Jones, R.G.; Martino, A. Linear models of ovine IgG1 and IgG2 subclasses and predicted pepsin cleavage sites (2016), J. Pharm. Biomed. Anal., 117, 150-154 .
[Elbarbary 2019] Elbarbary, H.A.; Ejima, A.; Sato, K. Generation of antibacterial peptides from crude cheese whey using pepsin and rennet enzymes at various pH conditions (2019), J. Sci. Food Agric., 99, 555-563 .
[Gtari 2017] Gtari, W.; Bey, H.; Aschi, A.; Bitri, L.; Othman, T. Impact of macromolecular crowding on structure and properties of pepsin and trypsin (2017), Mater. Sci. Eng. C, 72, 98-105 .
[Wang 2017] Wang, J.; Bai, T.; Ma, Y.; Ma, H. Effect of high-pressure treatment on catalytic and physicochemical properties of pepsin (2017), Molecules, 22, 1659 .
[Zeng 2015] Zeng, H.J.; Yang, R.; Liang, H.; Qu, L.B. Molecular interactions of flavonoids to pepsin Insights from spectroscopic and molecular docking studies (2015), Spectrochim. Acta A. Mol. Biomol. Spectrosc., 151, 576-590 .
[Li 2015] Li, L.; Yang, D.; Guan, Z.; He, Y. Pepsin-catalyzed direct asymmetric aldol reactions for the synthesis of vicinal diol compounds (2015), Tetrahedron, 71, 1659-1667 .